Pathway figure: Four distinct modes of MDM2 function
Paper: Regulation of the E3 ubiquitin ligase activity of MDM2 by an N-terminal pseudo-substrate motif. Erin G. Worrall, et al. J Chem Biol. 2009 Aug;2(3):113-129. PMC2725272, F1
Possible Homo sapiens genes, matched automatically to the figure's text: ATP8A2, RPE65, UVRAG, TP63, CKAP4, MDM2, SLC29A1, TP53, TP73

Caption: Four distinct modes of MDM2 function. The top panel highlights the domain structure of MDM2, including the hydrophobic pocket in the N-terminus [], the acidic central domain [], a zinc-binding motif [], the RING domain [], and ATP-binding site imbedded within the RING domain []. MDM2 was identified as a protein that regulates the p53 tumor suppressor via (1) inhibition of p53-dependent transcription [, ]. Germline mutations in the mdm2 promoter that result in MDM2 over-production result in enhanced MDM2 protein in chromatin fractions, which mediates suppression of p53 function as a transcription factor [, ]. The second function identified for MDM2 involved its ability to (2, 3) catalyze p53 degradation through a ubiquitin-dependent pathway [] []. This ubiquitination function of MDM2 also involves ubiquitination and degradation of ribosomal proteins that can normally function to stimulate p53 protein synthesis []. According to the dual-site mechanism of MDM2-mediated ubiquitination of p53 [], two structural changes can enhance p53 ubiquitination by MDM2: one structural change involves (2) destabilizing missense mutations in p53 that unfolds the p53 tetramer and that can expose the ubiquitination signal in the DNA-binding domain [], thus enhancing p53 ubiquitination in cells []; the second structural change involves (3) the lid of MDM2 whose phospho-mimetic mutation increases MDM2-mediated ubiquitination of p53 tetramers by stabilizing the MDM2:p53 complex (this study). Small molecules that bind to the N-terminal hydrophobic pocket of MDM2 (Nutlins) can activate p53 [] presumably by inhibiting the chromatin-bound pool of MDM2 since Nutlins cannot inhibit MDM2 function as an E3 ubiquitin ligase []. Rather, to date, peptide mimetics that bind to the MDM2 acidic domain provide a lead for inhibiting MDM2 function as a E3 ubiquitin ligase []. Additional research has highlighted novel molecular functions of MDM2. A cellular function was assigned to the RNA-binding activity of MDM2 [, , ], which involves (4) an interaction of MDM2 with p53 mRNA at ribosomes to stimulate p53 protein synthesis []. A function was also assigned to the ATP-binding motif of MDM2 [], which involves (5) the ability of MDM2 to exhibit the property of a molecular chaperone by catalyzing the ATP-dependent folding of the p53 tetramer to enhance p53 function as a transcription factor [, ]
